Automatic matches of the figure's words to Homo sapiens gene names (unchecked): HMGB1, IL16, LPSA

Caption: Hsp72 is an important intracellular protein to inhibition of HMGB1 release and proinflammatory function in macrophages (). Hsp72 attenuates lipopolysaccharide (LPS)- or tumor necrosis factor (TNF)-α-induced HMGB1 release partly through inhibiting chromosome region maintenance 1 (CRM1)-dependent nuclear export pathway of HMGB1. Hsp72 also inhibits HMGB1-induced cytokine (i.e., TNF-α and interleukin [IL]-1β) expression and release potentially by inhibiting MAPKs and nuclear factor (NF)-κB activation. (For interpretation of the references to color in this figure legend, the reader is referred to the web version of this article at www.liebertonline.com/ars).
Paper: High-Mobility Group Box 1, Oxidative Stress, and Disease. Daolin Tang, et al. Antioxid Redox Signal. 2011 Apr 1;14(7):1315-1335. PMC3048826, FIG. 9
Pathway figure: Hsp72 is an important intracellular protein to inhibition of HMGB1 release and proinflammatory function in macrophages ()
